Ortholog: small nucleolar RNA SNORD104
KEGG ortholog K14904
Symbol: SNORD104, U104

Functional classification:
  KEGG Orthology (KO) > Brite Hierarchies > Protein families: genetic information processing > Ribosome biogenesis
  KEGG Orthology (KO) > Brite Hierarchies > RNA family > Non-coding RNAs
  Ribosome biogenesis > Related small nucleolar RNAs > Box C/D snoRNAs > SnoRNAs involved in processing reactions
  Non-coding RNAs > Small non-coding RNA > Small nucleolar RNA

Genes in model organisms:
  Homo sapiens (human): SNORD104
  Mus musculus (house mouse): Snord104
  Drosophila melanogaster (fruit fly): asRNA:CR44992
  Arabidopsis thaliana (thale cress): AT3G01313, AT5G02325
  Rattus norvegicus (rat): Snord104, 120103267

References:
  Chen S et al. SIRT7-dependent deacetylation of the U3-55k protein controls pre-rRNA processing. Nat Commun 7:10734 (2016) PMID:26867678
